MNXR184032: reaction in the MetaNetX namespace

Reaction: 2 Peptides-holder = Lipoprotein-signal-peptide + H2O
Not balanced or not checked.
EC numbers: 3.4.21.-

The same reaction in each source database:
- ModelSEED rxn41404: H2O + Lipoprotein-signal-peptide = 2 Peptides-holder
